Arginine-methylated proteins

Organism: Plasmodium falciparum 3D7
Source: Malaria Parasite Metabolic Pathways (MPMP)

Category: Biochemistry > Post-translational - Single amino acid modification

Proteins in the map:
- PF3D7_1439100: DEAD/DEAH box helicase, putative
- PF3D7_0111300: p-loop containing nucleoside triphosphate hydrolase, putative
- PF3D7_0814200: DNA/RNA-binding protein Alba 1
- PF3D7_1206600: DNA-directed RNA polymerase III subunit RPC2, putative
- PF3D7_1329000: DNA-directed RNA polymerase III subunit RPC1, putative
- PF3D7_1407100: rRNA 2'-O-methyltransferase fibrillarin, putative
- PF3D7_0420300: AP2 domain transcription factor
- PF3D7_1305200: AP2 domain transcription factor, putative
- PF3D7_1445900: ATP-dependent RNA helicase ddx17
- PF3D7_0903400: ATP-dependent RNA helicase ddx60, putative
- PF3D7_1105400: 40S ribosomal protein S4, putative
- PF3D7_0715600: GTP-binding translation elongation factor tu family protein, putative
- PF3D7_0420400: ribosome-recycling factor
- PF3D7_0818900: PfHsp70-1
- PF3D7_1118200
- PF3D7_1357800: T-complex protein 1 subunit delta, tcp-1-delta
- PF3D7_0924000: patatin-like phospholipase, putative
- PF3D7_1119600
- PF3D7_1001400: exported lipase 1
- PF3D7_0401900: acyl-CoA synthetase
- PF3D7_0306400: FAD-dependent glycerol-3-phosphate dehydrogenase, putative
- PF3D7_0405700: lysine decarboxylase, putative
- PF3D7_1477700: Plasmodium exported protein (PHISTa), unknown function
- PF3D7_0632500: erythrocyte membrane protein 1, PfEMP1
- PF3D7_0833500: erythrocyte membrane protein 1, PfEMP1
- PF3D7_0632800
- PF3D7_1300100
- PF3D7_1400100
- PF3D7_0808700: erythrocyte membrane protein 1, PfEMP1
- PF3D7_0800400: rifin PIR protein
- PF3D7_1041100: rifin PIR protein
- PF3D7_0600700: rifin PIR protein
- PF3D7_1239900: vacuolar protein sorting-associated protein 16, putative
- PF3D7_0102200: ring-infected erythrocyte surface antigen
- PF3D7_0622300: vacuolar transporter chaperone, putative
- PF3D7_0406100: V-type proton ATPase subunit B
- PF3D7_0517600
- PF3D7_1246200: actin I
- PF3D7_1035700: duffy binding-like merozoite surface protein
- PF3D7_1335400: reticulocyte binding protein 2 homologue a
- PF3D7_1335000: MSP7-like protein
- PF3D7_0927000: Hsp90 co-chaperone p23
- PF3D7_1310900: ribosomal protein S15, mitochondrial, putativee
- PF3D7_1034400: flavoprotein subunit of succinate dehydrogenase
- PF3D7_0923400: conserved Plasmodium protein, unknown function
- PF3D7_0812900: conserved plasmodium protein, unknown function
- PF3D7_0703000: conserved Plasmodium protein, unknown function
- PF3D7_1326500: conserved Plasmodium protein, unknown function
- PF3D7_1308400
- PF3D7_1121100: conserved Plasmodium protein, unknown function
- PF3D7_1346600: respiratory chain complex 2 associated protein 4
- PF3D7_1448300: conserved Plasmodium protein, unknown function
- PF3D7_1346400: vps13 domain-containing protein, putativ
